Daturine (cpd01396) in ModelSEED biochemistry

formula C17H24NO3, charge 1, mass 289.0; SMILES C[NH+]1[C@@H]2CC[C@H]1C[C@@H](OC(=O)[C@H](CO)c1ccccc1)C2; InChIKey RKUNBYITZUJHSG-FXUDXRNXSA-O

Synonyms: (3-endo)-8-methyl-8-azoniabicyclo[3.2.1]oct-3-yl (2S)-3-hydroxy-2-phenylpropanoate; (S)-atropine; (S)-atropinium; (S)-atropinium cation; (S)-atropinium(1+); Duboisine; L-Hyoscyamine; L-Tropine tropate

KEGG C02046; MetaCyc L-HYOSCYAMINE; ChEBI 58164

Formed in:
- Littorine <=> Daturine (rxn12081)
Consumed in:
- H2O + Daturine => H+ + Tropine + Tropate (rxn02543)
- O2 + 2-Oxoglutarate + Daturine => CO2 + Succinate + (6S)-Hydroxyhyoscyamine (rxn02702, EC 1.14.11.11)
- O2 + 2-Oxoglutarate + Daturine => CO2 + Succinate + Anisodamine (rxn15429, EC 1.14.11.11)
- O2 + 2-Oxoglutarate + Daturine => CO2 + Succinate + (6S)-6-hydroxyhyoscyamine (rxn48767)